Organism: Mus musculus
Source: Phospho.ELM

Substrates and sites (1):
- Kcnj1 (potassium inwardly-rectifying channel, subfamily J, member 1): S25 GRSRQRARLVSKDGRCNIEFG; PMID 12684516

Kinase or kinase group: SGK group
